MNXR200151: reaction in the MetaNetX namespace

Reaction: H(+) (MNXM1) + ADP (MNXM40333) + 5-phenylpentanoyl-CoA (MNXM819543) + phosphate (MNXM9) = 5-phenylpentanoic acid (MNXM38290) + ATP (MNXM3) + CoA (MNXM727276)
Mass and charge balanced.
EC numbers: 6.2.1

The same reaction in each source database:
- MetaCyc RXN-23597: 5-phenylpentanoate + coenzyme A + ATP => 5-phenylpentanoyl-CoA + ADP + phosphate
